GHRP-6, Lys(3)-
Rattus norvegicus, Comparative Toxicogenomics Database, MeSH C520836

GHRP-6, Lys(3)- results in increased secretion of protein:
- Adipoq (PMID 32171850)

Interactions in context:
- Ethanol inhibits the reaction [GHRP-6, Lys(3)- results in increased secretion of ADIPOQ protein] (PMID 32171850)
- GHRP-6, Lys(3)- binds to and results in decreased activity of GHSR protein (PMID 32171850)
